Organism: Bacillus subtilis 168
Source: SubtiWiki

Genes in order:
1. glnR (BSU_17450): transcription repressor (MerR family)
2. glnA (BSU_17460): glutamine synthetase, trigger enzyme

Repressed by: glnR, tnrA
Sigma factor: sigA

Operon: glnR to glnA operon
